Text mining of the figure suggests these Homo sapiens genes: MTOR, PIK3CA, PIK3CB, PIK3CD, PIK3CG, PIK3R3, PIK3R4, PIK3R5, PIK3R6, PIK3R1, PIK3R2, AKT1, AKT2, AKT3

Caption: Schematic model of apoptotic activity modulates myogenic differentiation. During the differentiation of skeletal muscle cells, significant apoptosis occurs. Apoptotic cells can release apoptotic vesicles (apoVs), which carry abundant Igf1r. After being taken up by surrounding surviving cells, apoVs promote the activation of the PI3K/AKT/mTOR signalling pathway within the recipient cells, thereby enhancing myogenic differentiation, promoting skeletal muscle hypertrophy, and slowing age‐related muscle loss
Paper: C2C12‐Derived ApoVs Promote Skeletal Muscle Development and Ameliorate Age‐Related Muscle Loss Through Igf1r/PI3K/AKT/mTOR Pathway. Aiwen Jiang, et al. J Cachexia Sarcopenia Muscle. 2025 Dec;16(6). PMC12678004, F8
Pathway figure: Apoptotic activity modulates myogenic differentiation
